CCNY
Organism: Homo sapiens
Modification: phosphorylation
Protein name: Cyclin-Y

Substrates and sites (the sources may list a subunit or partner of the modifying enzyme):
- CCNY: Ser71 [SIGNOR; PMID 24794231]; Ser73 [SIGNOR; PMID 24794231]
- CDK16: Ser336 [SIGNOR; PMID 32723157]
- CDKN1B: Ser10 [SIGNOR; PMID 25205104]
- LRP6: Ser1490 [SIGNOR; PMID 24794231]
- PRC1: Thr481 [SIGNOR; PMID 35449080]
- PRKAR1A: Ser83 [SIGNOR; PMID 25605337]